MNXR196979: 3,15-diacetylnivalenol acetyltransferase

Reaction: acetyl-CoA (MNXM1104266) + 3,15-diacetylnivalenol (MNXM164191) = 3,4,15-triacetylnivalenol (MNXM1368542) + CoA (MNXM727276)
Mass and charge balanced.
EC numbers: 2.3.1

The same reaction in each source database:
- MetaCyc RXN-17052 (3,15-diacetylnivalenol acetyltransferase): 3,15-diacetylnivalenol + acetyl-CoA => 3,4,15-triacetylnivalenol + coenzyme A
